Caption: The biosynthetic pathway of secondary metabolites, including taxadiene and paclitaxel in transgenic A. annua.
Paper: Engineering Isoprenoid Biosynthesis in Artemisia annua L. for the Production of Taxadiene: A Key Intermediate of Taxol. Meiya Li, et al. Biomed Res Int. 2015;2015:504932. PMC4331392, F1
Pathway figure: The biosynthetic pathway of secondary metabolites, including taxadiene and paclitaxel in transgenic A
